Possible Homo sapiens genes, matched automatically to the figure's text: DLX2, DLX1, ISL1, VSX2

Caption: A model for transcriptional regulation of RGC differentiation. (A) Loss of DLX2-expressing cells in E13 Atoh7 KO supports Dlx1/Dlx2 participation in a regulatory pathway downstream of Atoh7, where, along with Brn3b and Isl1, Dlx1/Dlx2 then co-regulates the genes required for RGC differentiation and survival. In addition, cross-regulation of these factors is observed. Loss of Dlx2, Brn3b or Isl1 individually does not affect initial RGC genesis, suggesting that a combination/co-regulation of these factors and/or other unidentified factors are responsible for RGC fate specification. In later development, loss of Dlx2, Brn3b and Isl1 all result in increased RGC death, supporting the requirement of these factors for RGC survival by controlling the expression of genes necessary for this process, including transcriptional control of Brn3a by DLX2 (Q.Z. and D.D.E., unpublished), ISL1 and BRN3B (), and DLX2-mediated regulation of Trkb (). Solid lines, established regulation; broken lines, proposed regulation. (B) Atoh7 expression begins at ∼E11, preceding Dlx1/Dlx2 and Brn3b. Atoh7 and Dlx1 expression are both downregulated after E16.5, with neither detected after P0. Dlx2 and Brn3b expression starts at E11.5 and persists to adulthood.
Paper: Regulation of Brn3b by DLX1 and DLX2 is required for retinal ganglion cell differentiation in the vertebrate retina. Qi Zhang, et al. Development. 2017 May 1;144(9):1698-1711. PMC5450843, F10
Pathway figure: A model for transcriptional regulation of RGC differentiation
